Protoporphyrin-IX biosynthesis in Bacillus cereus (strain ZK / E33L)

Class: Porphyrin-containing compound metabolism

Sub-pathway: 5-aminolevulinate from L-glutamyl-tRNA(Glu)
Step 1 of 2: Glutamyl-tRNA reductase, gene hemA (BCE33L4210), UniProt Q633X8, EC 1.2.1.70
  (S)-4-amino-5-oxopentanoate + tRNA(Glu) + NADP(+) = L-glutamyl-tRNA(Glu) + NADPH + H(+) [RHEA:12344]
  Evidence for the pathway: by sequence model
Step 2 of 2: Glutamate-1-semialdehyde 2,1-aminomutase 1, gene hemL1 (BCE33L0438), UniProt Q63GB4, EC 5.4.3.8
  (S)-4-amino-5-oxopentanoate = 5-aminolevulinate [RHEA:14265]
  Cofactors: pyridoxal 5'-phosphate
  Location: Cytoplasm
  Evidence for the pathway: by sequence model
Step 2 of 2: Glutamate-1-semialdehyde 2,1-aminomutase 2, gene hemL2 (BCE33L4205), UniProt Q633Y3, EC 5.4.3.8
  (S)-4-amino-5-oxopentanoate = 5-aminolevulinate [RHEA:14265]
  Cofactors: pyridoxal 5'-phosphate
  Location: Cytoplasm
  Evidence for the pathway: by sequence model

Sub-pathway: coproporphyrinogen-III from 5-aminolevulinate
Step 2 of 4: Porphobilinogen deaminase, gene hemC (BCE33L4208), UniProt Q633Y0, EC 2.5.1.61
  4 porphobilinogen + H2O = hydroxymethylbilane + 4 NH4(+) [RHEA:13185]
  Cofactors: dipyrromethane
  Evidence for the pathway: by sequence model
Step 4 of 4: Uroporphyrinogen decarboxylase, gene hemE (BCE33L0986), UniProt Q63ES5, EC 4.1.1.37
  uroporphyrinogen III + 4 H(+) = coproporphyrinogen III + 4 CO2 [RHEA:19865]
  Location: Cytoplasm
  Evidence for the pathway: by sequence model
